Organism: Homo sapiens

Steps:

Step 1. Defective G6PC3 does not hydrolyze glucose 6-phosphate
Failed reaction: it does not take place, and no products form. Normal inputs: H2O + G6P
Compartment: endoplasmic reticulum lumen
Defective catalyst: G6PC3 mutants [endoplasmic reticulum membrane], lacking its normal glucose-6-phosphatase activity (EC 3.1.3.9)
Glucose-6-phosphatase 3 (G6PC3) associated with the endoplasmic reticulum membrane normally catalyzes the hydrolysis of glucose-6-phosphate to glucose and orthophosphate. In the body, this enzyme is ubiquitously expressed; mutations that inactivate it are associated with severe congenital neutropenia (but not with fasting hypoglycemia or lactic acidemia) (Boztug et al. 2009, 2012).
Where:
  G6P = alpha-D-glucose 6-phosphate(2-)
  G6PC3 mutants = any of G6PC3 G260R, G6PC3 R253H
References, PMID: 19118303, 22050868

Participating genes (1): G6PC3

Name of the pathway: SCN4
Reactome R-HSA-3282872

Part of: Glycogen storage diseases

Glucose-6-phosphatase 3 (G6PC3) associated with the endoplasmic reticulum membrane normally catalyzes the hydrolysis of glucose-6-phosphate to glucose and orthophosphate. In the body, this enzyme is ubiquitously expressed; mutations that inactivate it are associated with severe congenital neutropenia (but not with fasting hypoglycemia or lactic acidemia) (Boztug et al. 2009, 2012).
References, PMID: 19118303, 22050868